10-trans-heptadecenoyl-CoA degradation (MFE-dependent)

Organism: Saccharomyces cerevisiae S288C
Source: YeastCyc 27.5

Reaction steps:
1. 2-trans, 4-trans-undecadienoyl-CoA + H2O => (3R)-hydroxy, 4-trans-undecenoyl-CoA (EC 4.2.1.119; RXN-14791)
   enzyme: trans--2-enoyl-CoA hydratase 2, encoded by FOX2 (YKR009C); evidence: experimental, PMID 1551874, 10497229, 16574148
2. (3R)-hydroxy, 4-trans-undecenoyl-CoA + NAD+ => 4-trans-3-oxo-undecenoyl-CoA + NADH + H+ (EC 1.1.1; RXN-14792)
   enzyme: 3-hydroxyacyl-CoA dehydrogenase, encoded by FOX2 (YKR009C); evidence: experimental, PMID 1551874, 10497229, 16574148
3. 4-trans-3-oxo-undecenoyl-CoA + coenzyme A => 2-trans-nonenoyl-CoA + acetyl-CoA (EC 2.3.1.16; RXN-14793)
   enzyme: 3-ketoacyl-CoA thiolase, encoded by POT1 (YIL160C); evidence: experimental, PMID 7754706, 1715273, 19470242, 9402066, 7812714
4. 2-trans-nonenoyl-CoA + H2O => (3R)-hydroxy-nonanoyl-CoA (EC 4.2.1.119; RXN-14794)
   enzyme: trans--2-enoyl-CoA hydratase 2, encoded by FOX2 (YKR009C); evidence: experimental, PMID 1551874, 10497229, 16574148
5. (3R)-hydroxy-nonanoyl-CoA + coenzyme A + NAD+ + H2O + oxygen => 3-hydroxy-heptanoyl-CoA + acetyl-CoA + NADH + hydrogen peroxide + H+ (RXN-14780)
   no enzyme is linked to this step in the database
6. 3-hydroxy-heptanoyl-CoA + coenzyme A + NAD+ + H2O + oxygen => 3-hydroxypentanoyl-CoA + acetyl-CoA + NADH + hydrogen peroxide + H+ (RXN-14781)
   no enzyme is linked to this step in the database

Genes (2): FOX2, POT1

Identifier: PWY-7339
Pathway class: Fatty Acid Degradation
Linked pathways: 2-trans, 4-trans-undecadienoyl-CoA -> 10-trans-heptadecenoyl-CoA degradation (reductase-dependent); 3-hydroxypentanoyl-CoA -> fatty acid β-oxidation (peroxisome) -> after 1 cycle of β-oxidation; 3-hydroxy-heptanoyl-CoA -> after 1 cycle of β-oxidation
Evidence: experimental
References: PMID 12697341, 14523547, 8685242, 9634754, 10571864, 18657232, 10209132, 11566445, 16347790, 15904873, 2189786, 11431484, 1551874, 10497229, 16574148, 7754706, 9402066, 7812714, 9268358, 1738316

Summary:
General background

Saccharomyces cerevisiae is able to grow on various carbon sources including fatty acids. Saturated fatty acids or fatty acids with trans-double bonds at even-numbered positions can be completely degraded in the β-oxidation cycle (fatty acid β-oxidation (peroxisome)) [PMID 12697341]. However, unsaturated fatty acids with cis- or trans-double bonds at odd-numbered positions or cis-double bonds at even-numbered positions entails the involvement of so-called auxiliary enzymes (see oleate β-oxidation (isomerase-dependent) and oleate β-oxidation (thioesterase-dependent)) [PMID 12697341, 14523547, 8685242].

The degradation of the trans-unsaturated fatty acid (10E)-heptadec-10-enoate in Saccharomyces (this pathway) has been investigated by monitoring the formation of polyhydroxyalkanoates (see polyhydroxydecanoate biosynthesis). The commonly used method to study the degradation of unsaturated fatty acids in yeast such as observing clearing zones around colonies growing on media which provide those fatty acids as sole carbon source has its limits in detecting certain intermediates [PMID 11566445]. The formation of polymers from polyhydroxyalkanoates (PHAs) had been originally developed for commercial purposes by producing protein-based polymers and elastomers as part of the efforts to produce renewable and biodegradable raw materials [PMID 10209132, 9634754]. However, it rapidly became apparent that the polyhydroxyalkanoate (PHA) polymerization method also represented a powerful tool to follow carbon fluxes, monitor substrate specificities, detect and engineer new metabolic routes and analyze quantity and quality of unusual fatty acid degradation intermediates in a variety of organisms [PMID 9634754, 11679353, 10571864, 18657232]. 

About the pathway

By introducing a bacterial PHA synthase from Pseudomonads modified for yeast peroxisomal targeting which polymerizes the various 3-hydroxy-acyl-CoA species generated in the β-oxidation cycle (see fatty acid β-oxidation (peroxisome)) it is now possible to determine the composition and amount of the substrates and intermediates in a range from 5 to 16 carbons in length [PMID 16347790, 11679353]. The degradation of (10E)-heptadec-10-enoate following the fatty acid activation to form the respective CoA derivative occurs in two pathways which combine auxiliary enzymes with core-enzymes of the β-oxidation cycle. Utilizing yeast mutants, i.e. Δeci1, Δsps19 and Δdci1 and evaluating the quantity and monomer composition of the synthesized PHA the pathway sequences degrading (10E)-heptadec-10-enoate could be determined [PMID 15904873]. As mentioned above the degradation of (10E)-heptadec-10-enoate could only be monitored via PHA polymerization to the formation of 3-hydroxypentanoyl-CoA as this is the detection limit of the method [PMID 16347790]. 

Whereas the degradation of (10Z)-heptadec-10-enoate is done by one single pathway (see 10-cis-heptadecenoyl-CoA degradation) the breakdown of its trans-isomer, i.e. (10E)-heptadec-10-enoate is realized via two metabolic routes [PMID 15904873]. The first part of the two pathways is catalyzed by the β-oxidation enzymes POX1 [PMID 2189786, 11431484], the multifunctional enzyme FOX2 [PMID 1551874, 10497229, 16574148] and the 3-keto-thiolase (POT1) [PMID 7754706, 9402066, 7812714] up to the formation of 2-trans, 4-trans-undecadienoyl-CoA. At this point the pathway splits up in two directions. The reductase-dependent pathway (see 10-trans-heptadecenoyl-CoA degradation (reductase-dependent)) employs 2,4-dienoyl-CoA reductase (SPS19) [PMID 9268358, 1738316] to direct further degradation. The other metabolic branch, i.e. the MFE-dependent pathway (this pathway) is characterized by the action of the multifunctional enzyme (MFE) trans-2-enoyl-CoA hydratase 2/3R-hydroxyacyl-CoA dehydrogenase (FOX2) which is name-giving for a pathway that requires no participation of auxiliary enzymes.
